E3 ubiquitin ligase: Fbxo31 (F-box protein 31)
Species: Rattus norvegicus
Database: UbiBrowser, known E3 ligase substrates
Description: E3 family: F-box

Substrates (2):
- Ccnd1 (cyclin D1): PMID 22199232
- Smad7 (SMAD family member 7): Moreover, FBXO31 enhanced ubiquitination of Smad7; PMID 31680332
